Compound: RNA terminal-2',3'-cyclic-phosphate
KEGG compound C04312

## Properties
  Formula: C10H16O12P2R2(C5H8O6PR)n

## Reactions
  ATP + RNA 3'-terminal-phosphate <=> AMP + Diphosphate + RNA terminal-2',3'-cyclic-phosphate (R04274, EC 6.5.1.4)
  GTP + RNA 3'-terminal-phosphate <=> GMP + Diphosphate + RNA terminal-2',3'-cyclic-phosphate (R10537, EC 6.5.1.5)
  RNA terminal-2',3'-cyclic-phosphate + H2O <=> RNA 2'-terminal-phosphate (R11786, EC 3.1.4.58)

## Comment
  Generic compound in reaction hierarchy

## Cross-references
  PubChem: 6970
